2-Aminomalonate semialdehyde <=> Aminoacetaldehyde + CO2
KEGG reaction R06830

## Equation
2-Aminomalonate semialdehyde <=> Aminoacetaldehyde + CO2

## Compounds
* CO2 (C00011, CO2)
* Aminoacetaldehyde (C06735, C2H5NO)
* 2-Aminomalonate semialdehyde (C11822, C3H5NO3)

## Substrate-product pairs
* Aminoacetaldehyde / 2-Aminomalonate semialdehyde (RC01634)

## Enzymes
* serine 3-dehydrogenase (NADP+) (EC 1.1.1.276)
* L-serine 3-dehydrogenase (NAD+) (EC 1.1.1.387)

## Comment
* spontaneous
* the second step of two-step reaction (see R10984, R06126+R06830 / R10986, R10985+R06830)

## Cross-references
* RHEA: 43627
